Pathway figure: Schematic model of how Mad inhibits Erk1/2, leading to cardiomyocyte apoptosis
Paper: Maduramicin induces cardiac muscle cell death by ROS-dependent PTEN/Akt-Erk1/2 signaling pathway. Xin Chen, et al. J Cell Physiol. ;234(7):10964-10976. PMC6426669, FIGURE 6
Candidate Homo sapiens genes, from OCR of the figure and alias matching: PTEN, MAPK3, MAPK1, AKT2, AKT3, AKT1

Caption: A schematic model of how Mad inhibits Erk1/2, leading to cardiomyocyte apoptosis. Mechanistically, Mad induction of ROS inhibits Erk1/2 leading to apoptosis by upregulation of PTEN and inactivation of Akt in cardiac muscle cells.
